40S ribosomal complex (40S ribosomal complex [cytosol])
Signalling relations curated in SPIKE. Organism: Homo sapiens.
Generated from Reactome _40S_ribosomal_complex__cytosol_1

- Complex with members: RPS6, RPS15A, RPS11, RPS18, RPS23, RPS14, RPS29, RPS5, RPS28, RPS3, RPS9, RPS8, RPS4X, RPS21, RPS17, RPS7, RPS27, RPS26, RPSA, RPS20, RPS25, RPS27A, RPS2, RPS10, RPS24, RPS4Y1, RPS15, RPS16, RPS3A, RPS12, RPS13, RPS19, FAU